Organism: Homo sapiens

Steps in order:

(1) Mammary hormone receptor negative luminal progenitor cell produces alveolar progenitor cell
luminal adaptive secretory precursor cell -> mammary alveolar progenitor cell
Positive regulators: PRL [extracellular region] | luminal hormone sensing cell
Mammary gland hormone receptor negative luminal progenitor cells, which do not express estrogen (ESR) or progesterone receptors (PGR), commit to an alveolar fate in both humans and mice, producing milk-secreting alveolar cells, also known as secretory lactocytes (Shehata et al. 2012, Martin Carli et al. 2020, reviewed in Visvader and Stingl 2014). Hormone receptor positivity may be important for responding to hormonal/secretory signals elicited during pregnancy and lactation (Hilton et al. 2012). Luminal progenitors produce alveolar progenitors, which are hormone receptor negative (Martin Carli et al. 2020, predicted in review by Visvader and Stingl 2014). The commitment of luminal progenitors to alveolar fate is induced during pregnancy (reviewed in Visvader and Stingl 2014). Lineage tracing studies in mouse have shown that luminal progenitors that give rise to alveolar progenitors and subsequently milk-secreting lactocytes are negative for PGR but express the transcription factor ELF5, necessary for alveolar differentiation and milk secretion (Lee et al. 2013). PGR stimulates secretion of the cytokine TNFSF11 (also known as RANKL) from PGR-positive mature luminal epithelial cells that serve as luminal hormone-sensing cells (LHS), and RANKL stimulates expression of ELF5 in PGR-negative luminal progenitors (Lee et al. 2013). A subsequent mouse study showed that RANKL inhibits ELF5 expression at midpregnancy (Cordero et al. 2016). This suggests that RANKL may have a dual role during alveolar differentiation, being essential during early alveolar development, but serving to limit prolactin-stimulated alveolar development later in pregnancy (Cordero et al. 2016). Expression of PPM1D (Wip1 phosphatase) in mouse hormone receptor positive luminal cells is needed for RANKL transcription, and the requirement for PPM1D can be overridden by ectopic overexpression of ERBB2 in mouse alveolar progenitors, probably through ERBB2-stimulated activation of STAT5 signaling (Tarulli et al. 2013). RANKL is expressed in hormone receptor-positive mature luminal epithelial cells from human breasts (Lim et al. 2010). Normal adult human breasts also contain a subpopulation of PGR-negative and ELF5-positive luminal progenitors, also called luminal adaptive secretory progenitors (LASPs) (Lim et al. 2010, Nguyen et al. 2018, Reed et al. 2024). Based on the study by Martin Carli et al. 2020, however, which analyzed single cells isolated from human milk, the expression of ELF5 is not differentially increased in hormone receptor negative luminal progenitors that give rise to the alveolar lineage, but it is increased in alveolar progenitors which are at a more advanced stage of differentiation compared to hormone receptor negative luminal progenitors (Martin Carli et al. 2020). The transcription factor EHF is highly expressed in the lactating mammary gland, including in alveolar progenitors isolated from human milk (Martin Carli et al. 2020). The mRNA expression profiles of human milk-derived alveolar progenitors and hormone receptor negative luminal progenitors, the latter considered to be at earlier stages of alveolar differentiation, are quite similar overall (Martin Carli et al. 2020). Compared to hormone receptor negative luminal progenitors, alveolar progenitors show increasing expression levels of milk secretion-related proteins and do not express some of the markers of hormone receptor negative luminal progenitors, such as ALDH1A3, CLD4, and ITGA6 (Martin Carli et al. 2020). In mice, loss of Ehf gene impairs mammary lobuloalveolar differentiation at late pregnancy, resulting in significantly reduced levels of milk genes and milk lipids, fewer differentiated alveolar cells, and an accumulation of alveolar progenitor cells (Nightingale et al. 2024). Low EHF expression is associated with higher tumor grades and poorer outcomes in luminal A and basal human breast cancers, supporting the role of EHF as a regulator of mammary alveolar differentiation and a putative suppressor of mammary tumorigenesis (Nightingale et al. 2024). After cessation of lactation, alveolar cells in the mammary gland die during the involution process, however, mouse lineage tracing studies suggest that some alveolar progenitors/precursors survive the involution and function as self-renewing alveolar precursors in subsequent pregnancies (Chang et al. 2014, reviewed in Visvader and Stingl 2014).
Markers of mammary alveolar progenitor cells are shown in the table below (in the table, "No" means that the marker is not listed for the specified cell type while "N/A" means that the specified cell type is not annoted in the cited external marker database):
Table of markers of mammary alveolar progenitor cells.Marker (protein/RNA)Literature ReferenceCellMarker database – RNA/Protein (Hu et al. 2022)PanglaoDB – RNA (Franzén et al. 2019)CD24 (RNA)Martin Carli et al. 2020 (RNA: mammary alveolar progenitors derived from human milk);NANACSN2 (RNA)Martin Carli et al. 2020 (RNA: mammary alveolar progenitors derived from human milk);NANACSN3 (RNA)Martin Carli et al. 2020 (RNA: mammary alveolar progenitors derived from human milk);NANAEHF (RNA)Martin Carli et al. 2020 (RNA: mammary alveolar progenitors derived from human milk);NANAELF5 (RNA)Martin Carli et al. 2020 (RNA: mammary alveolar progenitors derived from human milk);NANAKRT8 (RNA)Martin Carli et al. 2020 (RNA: mammary alveolar progenitors derived from human milk);NANAKRT18 (RNA)Martin Carli et al. 2020 (RNA: mammary alveolar progenitors derived from human milk);NANAKRT19 (RNA)Martin Carli et al. 2020 (RNA: mammary alveolar progenitors derived from human milk);NANA>LALBA (RNA)Martin Carli et al. 2020 (RNA: mammary alveolar progenitors derived from human milk);NANAMFGE8 (RNA)Martin Carli et al. 2020 (RNA: mammary alveolar progenitors derived from human milk);NANAMUC1 (RNA)Martin Carli et al. 2020 (RNA: mammary alveolar progenitors derived from human milk);NANA
Evidence (PubMed): 26255679, 38781975, 23369183, 33216249, 24398145
Follows, from another pathway: Mammary stem cell produces hormone receptor negative luminal progenitor cell
Followed by: step 2

(2) Mammary alveolar progenitor cell produces secretory lactocyte
mammary alveolar progenitor cell -> secretory lactocyte
Positive regulators: PRL [extracellular region]
Alveolar progenitors differentiate into secretory lactocytes, also known as secretory alveolar cells (reviewed in Visvader and Stingl 2014). The availability of human-derived samples for the study of alveolar progenitors and secretory lactocytes is severely limited as these cell types are only present in pregnant and lactating women and are therefore not present in reductive mammoplasty samples that are the usual source of material to study normal adult human breast. Several recent studies have used human milk as the source of alveolar progenitors and lactocytes (Martin Carli et al. 2020, Twigger et al. 2015, Gleeson et al. 2022). While mRNA profiling of human milk-derived cells has been successful, the protein profiling of cell surface markers was shown to be challenging as cell surface markers may be lost in cells that are shed into milk (Twigger et al. 2015). Different subpopulations of lactocytes have been identified (Gleeson et al. 2022).
In mice, ectopic overexpression of the transcription factor Foxc1 suppresses lobuloalveologenesis and lactation in mice through interference with the differentiation of alveolar progenitors into lactocytes, as evidenced by markedly reduced expression of Elf5 and reduced level of activated Stat5 (Stat5a and Stat5b), an Elf5 mediator during differentiation of lactocytes (Gao et al. 2017). Based on studies in mice, Stat5 is required for expansion of hormone receptor negative luminal progenitors and alveolar progenitors, and differentiation of alveolar progenitors into lactocytes (Cui et al. 2004). Based on a mouse study, the proliferative and pro-survival signals of Stat5 in the mammary alveolar lineage may be mediated through Stat5-promoted activation of Akt signaling (Schmidt et al. 2014). Aberrantly increased Akt signaling is implicated in development of triple-negative-like breast cancer in mice from alveolar progenitor cells targeted with deletion of the Pten tumor suppressor gene, a negative regulator of Akt activation (Liu et al. 2014).
Analysis of the mouse lactating gland through three-dimensional confocal imaging of intact tissue showed that the majority of secretory alveolar cells were binucleated (Rios et al. 2016). Binucleated secretory lactocytes first arise in very late pregnancy in mice due to failure of cytokinesis that is thought to be triggered by augmented expression of AURKA and PLK1, and are larger than mononucleated cells (Rios et al. 2016). Binucleated secretory lactocytes are also prominent in lactating mammary glands in humans, seals, wallabies, and cows, suggesting that they may play an important physiological role in maximizing milk production (Rios et al. 2016).
Markers of secretory lactocytes are shown in the table below (in the table, "No" means that the marker is not listed for the specified cell type while "N/A" means that the specified cell type is not annoted in the cited external marker database):
Table of markers of secretory lactocytes.Marker (protein/RNA)Literature ReferenceCellMarker database – RNA/Protein (Hu et al. 2022)PanglaoDB – RNA (Franzén et al. 2019)CSN2 (protein, RNA)Thomas et al. 2011 (protein: cultured lactocytes derived from primary mammary epithelial cells isolated from human milk);
Martin Carli et al. 2020 (RNA: secretory lactocytes derived from human milk);NANACSN3 (RNA)Twigger et al. 2015 (RNA: cells corresponding to secretory lactocytes, isolated from human milk and identified by scRNA-seq);
Martin Carli et al. 2020 (RNA: secretory lactocytes derived from human milk);NANAEPCAM (protein, RNA)Twigger et al. 2015 (RNA: cells corresponding to secretory lactocytes, isolated from human milk and identified by scRNA-seq);
Gleeson et al. 2022 (protein, RNA: FAC-sorted lactocytes from human milk; cells corresponding to secretory lactocytes, isolated from human milk and identified by scRNA-seq)NANAKRT18 (protein, RNA)Thomas et al. 2011 (protein: cultured lactocytes derived from primary mammary epithelial cells isolated from human milk);
Twigger et al. 2015 (RNA: cells corresponding to secretory lactocytes, isolated from human milk and identified by scRNA-seq);
Gleeson et al. 2022 (RNA: FAC-sorted lactocytes from human milk);
Martin Carli et al. 2020 (RNA: secretory lactocytes derived from human milk);NANALALBA (protein, RNA)Thomas et al. 2011 (protein: cultured lactocytes derived from primary mammary epithelial cells isolated from human milk);
Twigger et al. 2015 (RNA: cells corresponding to secretory lactocytes, isolated from human milk and identified by scRNA-seq);
Martin Carli et al. 2020 (RNA: secretory lactocytes derived from human milk);
Gleeson et al. 2022 (RNA: cells corresponding to secretory lactocytes, isolated from human milk and identified by scRNA-seq);NANAMFGE8 (also known as HMFG) (protein, RNA)Thomas et al. 2011 (protein: cultured lactocytes derived from primary mammary epithelial cells isolated from human milk);
Martin Carli et al. 2020 (RNA: maturing secretory lactocytes derived from human milk);NANA
By scRNA-seq, the two most highly expressed genes in cells isolated from fresh human milk are LALBA and CSN2, accounting for >40% of gene counts, and encoding the proteins alpha-lactalbumin and beta-casein, respectively (Gleeson et al. 2022), which are the two most abundant proteins in human milk (van Herwijnen et al. 2016).
Progesterone withdrawal following placental delivery initiates lactation, which is maintained by increased pituitary secretion of prolactin and oxytocin, and stimulated by infant suckling (reviewed in Hannan et al. 2023). The development of a human in vitro three-dimensional mammosphere model with functions similar to secretory alveoli in the mammary gland will allow more in-depth studies of lactocyte development and hormonal regulation of lactation (Watt et al. 2021). The best characterized hormone that promotes expression of milk protein genes in the mammary gland is prolactin (PRL), and it also promotes lactogenic differentiation in human mammospheres, such as expression of CSN2 (Watt et al. 2021). Among the metabolic hormones, insulin may play a crucial role in secretory differentiation and function in the mammary gland, which may explain reduced lactational efficiency in women with obesity-induced insulin resistance and gestational diabetes (Watt et al. 2021, reviewed in Hannan et al. 2023). Glucocorticoids also affect milk production (reviewed in Hannan et al. 2023).
After weaning, local cytokine production and decreased prolactin secretion trigger large-scale mammary cell loss, leading to gland involution (reviewed in Hannan et al. 2023).
Evidence (PubMed): 26255679, 25330770, 27601599, 29070831, 15340066, 35767604, 33439347, 24469394, 27102712, 33216249, 36192506

Participating genes (1): PRL

These steps make up the pathway: Developmental Lineage of Mammary Gland Alveolar Cells
Reactome R-HSA-9927426

Part of: Developmental Lineages of the Mammary Gland

Mammary gland luminal progenitor cells commit to either a ductal fate, producing ductal epithelial cells that line the mammary gland ducts, or to an alveolar fate, producing milk-secreting alveolar cells (reviewed in Visvader and Stingl 2014). NOTCH signaling, WNT signaling, and hormone receptor signaling play deciding roles in fate determination of luminal progenitors, with hormone receptor negative luminal progenitors committing to the alveolar fate and hormone receptor positive luminal progenitors committing to the ductal epithelial fate (Shehata et al. 2012, Pruitt et al. 2018, reviewed in Visvader and Stingl 2014). Hormone receptor negative luminal progenitors produce alveolar progenitors, which are likely to be hormone receptor negative (reviewed in Visvader and Stingl 2014). The commitment of luminal progenitors to alveolar fate is induced during pregnancy (reviewed in Visvader and Stingl 2014). In mice, inactivation of Notch signaling in luminal progenitor cells drives their commitment to alveolar cell identity (Wang et al. 2023). Downregulation of Notch signaling in hormone receptor-negative luminal progenitors may be due to FERMT2 (also known as Kindlin-2)-mediated downregulation of Stat3-mediated expression of Notch ligand Dll1 in myoepithelial cells (Wang et al. 2023). After cessation of lactation, alveolar cells in the mammary gland die during the involution process, however, mouse lineage tracing studies suggest that some alveolar progenitors/precursors survive the involution and function as self-renewing alveolar precursors in subsequent pregnancies (reviewed in Visvader and Stingl 2014).
Evidence (PubMed): 24888586, 29326438, 37833248